# L13_leader regulon

Organism: Lactobacillus salivarius subsp. salivarius UCC118
Source: RegPrecise 3
Regulator type: RNA regulatory element
Size: 2 genes in 1 operons
Method: comparative genomics reconstruction; positions are relative to the first gene's start codon

Regulated operons:
- rplM-rpsI. Element: TGGTATTGTTTGCCC... at -79 (score 46.8). Genes: rplM (LSL_1403): LSU ribosomal protein L13p (L13Ae); rpsI (LSL_1402): SSU ribosomal protein S9p (S16e).

Biological process: Ribosome biogenesis
Regulator family: RF00555
Regulog: L13_leader - Lactobacillaceae
